L-2-hydroxycarboxylate dehydrogenase (NAD(+))
Rhea reaction RHEA:34555

Enzyme classification: EC 1.1.1.337, L-2-hydroxycarboxylate dehydrogenase (NAD(+)); EC 1.1.1.375, L-2-hydroxycarboxylate dehydrogenase [NAD(P)(+)]
Equation: a (2S)-2-hydroxycarboxylate + NAD(+) = a 2-oxocarboxylate + NADH + H(+)
Left side:
- a (2S)-2-hydroxycarboxylate [(2S)-2-hydroxy monocarboxylic acid anion]: CHEBI:58123; formula C2H2O3R, charge -1; SMILES *[C@H](O)C(=O)[O-]
- NAD(+) [NAD(1−)]: CHEBI:57540; formula C21H26N7O14P2, charge -1; SMILES NC(=O)c1ccc[n+]([C@@H]2O[C@H](COP(=O)([O-])OP(=O)([O-])OC[C@H]3O[C@@H](n4cnc5c(N)ncnc54)[C@H](O)[C@@H]3O)[C@@H](O)[C@H]2O)c1
Right side:
- a 2-oxocarboxylate [2-oxo monocarboxylic acid anion]: CHEBI:35179; formula C2O3R, charge -1; SMILES [1*]C(=O)C(=O)[O-]
- NADH [NADH(2−)]: CHEBI:57945; formula C21H27N7O14P2, charge -2; SMILES NC(=O)C1=CN([C@@H]2O[C@H](COP(=O)([O-])OP(=O)([O-])OC[C@H]3O[C@@H](n4cnc5c(N)ncnc54)[C@H](O)[C@@H]3O)[C@@H](O)[C@H]2O)C=CC1
- H(+) [hydron]: CHEBI:15378; formula H, charge 1; SMILES [H+]
Reaction SMILES (left to right): *[C@H](O)C(=O)[O-].NC(=O)C1=CC=C[N+]([C@@H]2O[C@H](COP(=O)([O-])OP(=O)([O-])OC[C@H]3O[C@@H](N4C=NC5=C4N=CN=C5N)[C@H](O)[C@@H]3O)[C@@H](O)[C@H]2O)=C1>>[1*]C(=O)C(=O)[O-].NC(=O)C1=CN([C@@H]2O[C@H](COP(=O)([O-])OP(=O)([O-])OC[C@H]3O[C@@H](N4C=NC5=C4N=CN=C5N)[C@H](O)[C@@H]3O)[C@@H](O)[C@H]2O)C=CC1.[H+]
Status: approved, chemically balanced.
Gene Ontology function: GO:0102443 L-2-hydroxycarboxylate dehydrogenase (NAD+) activity
Cross-references: MetaCyc RXN-15632; KEGG R10189; MetaCyc RXN-13927
Comment: (2R)-3-sulfolactate has the same stereo configuration as (2S)-2-hydroxycarboxylates.
Specific form of: a secondary alcohol + NAD(+) = a ketone + NADH + H(+) (RHEA:10740)
General form of 5 reaction(s):
- (2S,3R)-2-hydroxy-3-(indol-3-yl)butanoate + NAD(+) = (R)-3-(indol-3-yl)-2-oxobutanoate + NADH + H(+) (RHEA:10176)
- (2R)-3-sulfolactate + NAD(+) = 3-sulfopyruvate + NADH + H(+) (RHEA:15533)
- (S)-malate + NAD(+) = oxaloacetate + NADH + H(+) (RHEA:21432)
- (S)-lactate + NAD(+) = pyruvate + NADH + H(+) (RHEA:23444)
- (2S)-hydroxybutanoate + NAD(+) = 2-oxobutanoate + NADH + H(+) (RHEA:36371)

Enzymes curated in Swiss-Prot (2 proteins, 1 organisms):
- Methanocaldococcus jannaschii (strain ATCC 43067 / DSM 2661 / JAL-1 / JCM 10045 / NBRC 100440) (Methanococcus jannaschii): comC, L-sulfolactate dehydrogenase (Q58820; experimental; PMID:10850983, PMID:11451450, PMID:15014443); mdh, L-malate dehydrogenase (Q60176; experimental; PMID:10850983, PMID:10998181, PMID:19555779, PMID:39494471)

Literature: PMID:12013276, PMID:10850983, PMID:10998181, PMID:11451450, PMID:15758220, PMID:19555779
